MNXR131547: acetaldehyde dehydrogenase (acetylating)

Reaction: NADH (MNXM10) + 2-Methylpropanal-CoA (MNXM165979) = 2-methylpropanal (MNXM5189) + CoA (MNXM727276) + NAD(+) (MNXM8)
Not balanced or not checked.
Compounds:
- NADH (MNXM10; chebi:57945), C21H27N7O14P2, charge -2, SMILES NC(=O)C1=CN([C@@H]2O[C@H](COP(=O)([O-])OP(=O)([O-])OC[C@H]3O[C@@H](N4C=NC5=C4N=CN=C5N)[C@H](O)[C@@H]3O)[C@@H](O)[C@H]2O)C=CC1
- 2-Methylpropanal-CoA (MNXM165979; sabiorkM:28062)
- 2-methylpropanal (MNXM5189; chebi:48943), C4H8O, charge 0, SMILES CC(C)C=O
- CoA (MNXM727276; chebi:57287), C21H32N7O16P3S, charge -4, SMILES CC(C)(COP(=O)([O-])OP(=O)([O-])OC[C@H]1O[C@@H](N2C=NC3=C2N=CN=C3N)[C@H](O)[C@@H]1OP(=O)([O-])[O-])[C@@H](O)C(=O)NCCC(=O)NCCS
- NAD(+) (MNXM8; chebi:57540), C21H26N7O14P2, charge -1, SMILES NC(=O)C1=CC=C[N+]([C@@H]2O[C@H](COP(=O)([O-])OP(=O)([O-])OC[C@H]3O[C@@H](N4C=NC5=C4N=CN=C5N)[C@H](O)[C@@H]3O)[C@@H](O)[C@H]2O)=C1
EC numbers: 1.2.1.10 (acetaldehyde dehydrogenase (acetylating))

The same reaction in each source database:
- SABIO-RK 12861: NAD+ + Coenzyme A + 2-Methylpropanal = NADH + H+ + 2-Methylpropanal-CoA
